Enzyme: N4-(beta-N-acetylglucosaminyl)-L-asparaginase
EC 3.5.1.26
Class: Hydrolases > Acting on carbon-nitrogen bonds, other than peptide bonds > In linear amides
Systematic name: N4-(beta-N-acetyl-D-glucosaminyl)-L-asparagine amidohydrolase
Also called: aspartylglucosylamine deaspartylase; aspartylglucosylaminase; aspartylglucosaminidase; aspartylglycosylamine amidohydrolase; N-aspartyl-beta-glucosaminidase; glucosylamidase; beta-aspartylglucosylamine amidohydrolase; 4-N-(beta-N-acetyl-D-glucosaminyl)-L-asparagine amidohydrolase

## Reaction
* N4-(beta-N-acetyl-D-glucosaminyl)-L-asparagine + H2O = N-acetyl-beta-D-glucosaminylamine + L-aspartate

## Reactions in KEGG
* N4-(Acetyl-beta-D-glucosaminyl)asparagine + H2O <=> N-Acetyl-beta-D-glucosaminylamine + L-Aspartate (R03421)

## Substrates
* N4-(beta-N-acetyl-D-glucosaminyl)-L-asparagine; H2O

## Products
* N-acetyl-beta-D-glucosaminylamine; L-aspartate

## Pathways
* Other glycan degradation (map00511)

## Comment
* Acts only on asparagine-oligosaccharides containing one amino acid, i.e., the asparagine has free alpha-amino and alpha-carboxyl groups [cf. EC 3.5.1.52, peptide-N4-(N-acetyl-beta-glucosaminyl)asparagine amidase]

## Orthologs
* N4-(beta-N-acetylglucosaminyl)-L-asparaginase (AGA, aspG, K01444): human AGA; Arabidopsis AT5G61540

## History
* EC 3.5.1.26 created 1972 (EC 3.5.1.37 created 1972, incorporated 1976)

## References
* Kono M and Yamashina I. Purification and properties of 4-L-aspartylglycosylamine amidohydrolase from hog kidney. Biochim Biophys Acta 258:600-17 (1972) PMID:5010303
* Mahadevan S and Tappel AL. Beta-aspartylglucosylamine amido hydrolase of rat liver and kidney. J Biol Chem 242:4568-76 (1967) PMID:6061403
* Tarentino AL and Maley F. The purification and properties of a beta-aspartyl N-acetylglucosylamine amidohydrolase from hen oviduct. Arch Biochem Biophys 130:295-303 (1969) PMID:5778645
